Characterization of Triterpene Saponin Glycyrrhizin Transport by Glycyrrhiza glabra
Characterization of Triterpene Saponin Glycyrrhizin Transport by Glycyrrhiza glabra. Kakuki Kato, et al. Plants (Basel). 2022 May;11(9):1250. PMC9102456, F1

Proposed glycyrrhizin biosynthetic pathway.
